Pathway figure: Intersection of Two Checkpoints: Could Inhibiting the DNA Damage Response Checkpoint Rescue Immune Checkpoint-Refractory Cancer?
Paper: Intersection of Two Checkpoints: Could Inhibiting the DNA Damage Response Checkpoint Rescue Immune Checkpoint-Refractory Cancer?. Peter H. Goff, et al. Cancers (Basel). 2021 Jul;13(14):3415. PMC8307089, F1
Possible Homo sapiens genes, matched automatically to the figure's text: IFNG, ATR, FER, TBK1, CD86, CD80, HMGB1

Caption: Events that relate targeted DDR (ATR) inhibition to anti-tumor immunity. Nine steps delineated in this figure summarize how ATR inhibition may augment innate immunity and reinvigorate adaptive immune re-sponses via cGAS-STING pathway activation, DAMP signaling, PD-L1 expression modulation, class I MHC upregula-tion and enhanced T cell priming via activation of dendritic cells (see text for explanation). Abbreviations: CD8/80/86/91: cluster of differentiation 8/80/86/91, cGAMP: cyclic guanosine monophosphate–adenosine monophosphate, cGAS: cy-clic GMP-AMP synthase, Chk1: checkpoint kinase 1, CRT: calreticulin, DAMPs: damage-associated molecular patterns, HMGB1: high mobility group box protein 1, IFN: interferon, IKK: IκB kinase, IRF-1 or 3: interferon regulatory factor 1 or 3, MHC: major histocompatibility complex, NFκB: nuclear factor κB, PD-(L)1: programmed death-ligand 1, STAT: signal transducer and activator of transcription, STING: stimulator of interferon genes, TBK-1: TANK-binding kinase 1, TLR4: Toll-like receptor 4, Trex1: three prime repair exonuclease 1.
